# OPRD1
Type: protein
Organism: Homo sapiens
Identifier: P41143
Protein name: Delta-type opioid receptor

Targets:
- OPRD1 up-regulates the activity of GNA14 by binding. PMID 31160049, PMID 35302493
- OPRD1 up-regulates the activity of GNA15 by binding. PMID 37742189, PMID 35302493
- OPRD1 up-regulates the activity of GNAI1 by binding. PMID 35302493, PMID 31160049
- OPRD1 up-regulates the activity of GNAI2 by binding. PMID 35302493
- OPRD1 up-regulates the activity of GNAI3 by binding. PMID 31160049
- OPRD1 up-regulates the activity of GNAO1 by binding. PMID 35302493, PMID 37742189
- OPRD1 up-regulates the activity of GNAZ by binding. PMID 35302493